# Heterotrimeric G protein complex (GNAI1, GNB4, GNG7)

Organism: Homo sapiens
Source: CORUM
Cell line: Sf9 cells
Purification: coimmunoprecipitation
Reference: PMID 25733868

Subunits (3):
- GNAI1 (G protein subunit alpha i1): Guanine nucleotide-binding protein G(i) subunit alpha-1
- GNB4 (G protein subunit beta 4): Guanine nucleotide-binding protein subunit beta-4
- GNG7 (G protein subunit gamma 7): Guanine nucleotide-binding protein G(I)/G(S)/G(O) subunit gamma-7

Synonyms: GNAI1-GNB4-GNG7 complex; G protein alpha-beta-gamma trimer; G-protein alphai1-beta4-gamma7 complex
Functions: heterotrimeric G-protein complex; signal transduction; regulation of G protein-coupled receptor signaling pathway
